Reaction: S-adenosyl-L-homocysteine + Novclobiocin 104 + H(+) = S-adenosyl-L-methionine + Novclobiocin 105
Mass and charge balanced.
Compounds:
- S-adenosyl-L-homocysteine (MNXM1102167; chebi:57856), C14H20N6O5S, charge 0, SMILES NC1=NC=NC2=C1N=CN2[C@@H]1O[C@H](CSCC[C@H]([NH3+])C(=O)[O-])[C@@H](O)[C@H]1O
- Novclobiocin 104 (MNXM1371090; chebi:31921), C29H32ClNO10, charge 0, SMILES CO[C@@H]1[C@@H](O)[C@@H](O)[C@H](OC2=CC=C3C(O)=C(NC(=O)C4=CC(CC=C(C)C)=C(O)C=C4)C(=O)OC3=C2Cl)OC1(C)C
- H(+) (MNXM1; mnx:PROTON), H, charge 1, SMILES [H+]
- S-adenosyl-L-methionine (MNXM1363767; chebi:59789), C15H23N6O5S, charge 1, SMILES C[S+](CC[C@H]([NH3+])C(=O)[O-])C[C@H]1O[C@@H](N2C=NC3=C2N=CN=C3N)[C@H](O)[C@@H]1O
- Novclobiocin 105 (MNXM7598; chebi:31922), C28H30ClNO10, charge 0, SMILES CC(C)=CCC1=C(O)C=CC(C(=O)NC2=C(O)C3=CC=C(O[C@@H]4OC(C)(C)[C@H](O)[C@@H](O)[C@H]4O)C(Cl)=C3OC2=O)=C1

The same reaction in each source database:
- KEGG: Novclobiocin 105 + S-Adenosyl-L-methionine <=> Novclobiocin 104 + S-Adenosyl-L-homocysteine
- MetaCyc: S-adenosyl-L-methionine + 4''-O-demethylclorobiocin => novclobiocin 104 + S-adenosyl-L-homocysteine + H+
- ModelSEED: S-Adenosyl-L-methionine + Novclobiocin 105 = S-Adenosyl-homocysteine + H+ + Novclobiocin 104

Names: R06774; demethyldecarbamoylnovobiocin O-methyltransferase
EC numbers: 2.1.1.285 (demethyldecarbamoylnovobiocin O-methyltransferase)
Source identifiers: KEGG R06774, MetaCyc RXN-23165, ModelSEED rxn04590
MetaNetX MNXR110525
